Receptor: PRKCZ
Organism: Homo sapiens
Protein name: Protein kinase C zeta type

Ligands in cell-cell communication lists:
- Arachidonic acid: listed by MEBOCOST; metabolite enzyme
- LRRC4 (Leucine-rich repeat-containing protein 4): listed by Cellinker (via LIANA)